Rnf115: innate immunity interactions
Curated in InnateDB. Organism: Mus musculus.

- Complex of 291 interactors (physical association; G3bp1 rna, Mug1 rna, Sepsecs rna, Kif24 rna, Rtn3 rna, Tmem210 rna, Bpifb5 rna, Bcas1 rna, Mamld1 rna, 4933411K16Rik rna, Mfge8 rna, Tead3 rna, Cope rna, P4htm rna, Dnttip1 rna, Rab11fip2 rna, Dnajc10 rna, Src rna, Fbxo28 rna, Fstl4 rna, Mrpl15 rna, Zc3h10 rna, Mob3b rna, Mt4 rna, Bdkrb1 rna, Hmox1 rna, 6030452D12Rik rna, Ubr3 rna, Ikbke rna, Ctnna1 rna, Dcaf7 rna, Kndc1 rna, Camk1g rna, Dcaf5 rna, Hira rna, Ranbp2 rna, Kpnb1 rna, Mink1 rna, BC025446 rna, 1700019G17Rik rna, Ddx17 rna, Taar9 rna, Pgf rna, Mapk8ip2 rna, Rps2 rna, Slc25a4 rna, Chid1 rna, Slc25a1 rna, Pycrl rna, Tmprss3 rna, Gm6460 rna, Draxin rna, Tnxb rna, Fus rna, Rangap1 rna, Stk17b rna, Gtpbp6 rna, Fgfr4 rna, Miox rna, 2310061C15Rik rna, Tnrc6c rna, Nlrc5 rna, Epn1 rna, Dlst rna, Neu1 rna, Asb13 rna, Rere rna, Luc7l2 rna, Srsf1 rna, Ccnc rna, Ebf4 rna, Chd4 rna, Mknk2 rna, Hadh rna, Scarf2 rna, 2310036O22Rik rna, Acsf2 rna, Cxcr4 rna, Ddi2 rna, Mtch2 rna, Zfp692 rna, Ifngr2 rna, March6 rna, Rundc3a rna, Snhg3 rna, Kpna2 rna, Sox15 rna, BC005537 rna, Hdac10 rna, Pcsk7 rna, Npm3 rna, Pfkl rna, Gabarap rna, Serpina10 rna, Ddx51 rna, Sdk2 rna, Csnk1g2 rna, Pi4ka rna, Rnf115 rna, Sumo3 rna, Gnpat rna, Masp2 rna, Tbrg4 rna, Vamp2 rna, Sdf2l1 rna, Alg9 rna, Cth rna, Parvg rna, Tssk5 rna, Sh3rf1 rna, Zranb2 rna, Sec24c rna, Recql5 rna, Psmd6 rna, Parl rna, Rsl24d1 rna, Rnf5 rna, Mdn1 rna, Rab4b rna, Rexo1 rna, Thumpd3 rna, Atp13a2 rna, Pou2af1 rna, Timm23 rna, Chd3 rna, Tmbim6 rna, Ifrd2 rna, Srsf5 rna, Gnas rna, Smg5 rna, Hnrnpab rna, Mal rna, Pex19 rna, Srpr rna, Rnf4 rna, Olfr1163 rna, Traf2 rna, Bap1 rna, Aspa rna, Shisa5 rna, Acaca rna, Ddx50 rna, Olfr684 rna, Rbx1 rna, Coq6 rna, Dtnb rna, Eif4g1 rna, Morc2a rna, Opn5 rna, Anapc2 rna, Lrrc33 rna, Rabggtb rna, Pdia6 rna, Tcf3 rna, Glt8d1 rna, Wdr61 rna, Inhbb rna, Adnp2 rna, Ilf3 rna, Ubp1 rna, Ranbp3 rna, R3hdm1 rna, Mcm7 rna, Xrn2 rna, Hiat1 rna, Mcm4 rna, Pa2g4 rna, P2rx4 rna, Dand5 rna, Slc29a1 rna, Elovl1 rna, Ccna2 rna, Rbm38 rna, Dtymk rna, Appbp2 rna, ORF61 rna, Mef2d rna, Mkrn1 rna, Tkt rna, Ddx49 rna, Dgkz rna, Amy1 rna, Nat10 rna, Ankzf1 rna, Cabin1 rna, Ptp4a2 rna, Lactb2 rna, Pml rna, Imp3 rna, Polr2d rna, Bst2 rna, Emd rna, 2010204K13Rik rna, D4Wsu53e rna, Lrrc71 rna, Rcl1 rna, Arhgap23 rna, Ahcy rna, Bhlhe40 rna, Cyb5r1 rna, Bag3 rna, Ivns1abp rna, Lphn1 rna, Ak2 rna, Spcs3 rna, Tug1 rna, Nedd8 rna, B4galt1 rna, Pitpnm2 rna, 2410001C21Rik rna, Actc1 rna, Rasal1 rna, Rnf123 rna, TDPOZ1 rna, 1300001I01Rik rna, Xrcc6bp1 rna, Rer1 rna, Cyb5b rna, Pcnp rna, Stmn1 rna, Nup62 rna, Gna11 rna, Ncapd2 rna, Dpp7 rna, Vipas39 rna, Arfgap1 rna, Cd72 rna, Mll2 rna, Klhdc2 rna, Mll3 rna, Rmnd1 rna, 2810008D09Rik rna, Wdr77 rna, Slc35c2 rna, Tlk2 rna, Pdcd6 rna, Irf3 rna, Rgl2 rna, Rrnad1 rna, Clk1 rna, BC005624 rna, Zcchc17 rna, Fermt3 rna, Dync1li1 rna, Ing4 rna, Ace rna, Mettl22 rna, Tef rna, Dnaja3 rna, Pafah1b3 rna, Pdcd11 rna, Atp2a1 rna, Sall1 rna, Ctsa rna, Atg4d rna, Rbm6 rna, Slc25a12 rna, Psmb7 rna, Dctn2 rna, Ino80 rna, Chtop rna, Fbxl3 rna, Bmi1 rna, Csnk1d rna, Arl1 rna, Clcn4-2 rna, Tuba3a rna, Oxct1 rna, Trim25 rna, Tbc1d23 rna, Pnp rna, Mbtd1 rna, Trim11 rna, Akt3 rna, Kif1c rna, Prpsap1 rna, Smap2 rna, Larp1 rna, Olfr456 rna, Supt4h1 rna, Spata2 rna, Uhrf1bp1l rna, Sae1 rna). rna immunoprecipitation, B cell, spleen, PMID 23553835